Regulon: ROF1 regulon (part 2 of 2)
Species: Saccharomyces cerevisiae S288c
Database: YEASTRACT+
Systematic name: YHR177W
Product: Rof1p
Targets: 2723 genes: 0 with DNA binding evidence, 2723 with expression evidence, 0 with both
Sign: positive means that the factor raises the gene's expression

BEM1, DER1, COS111, LDH1, MET8, SWC5, ABD1, ERT1, YBR242W, ISW1, RRT2, ENP1, SRB6, RCF3, POP4, RGD1, MIC12, YPT10, REI1, SLM6, MRPL37, SDH8, SAF1, CTP1, KRR1,
APA1, GID7, GFD2, RNQ1, HBN1, YCL001W-B, YCP4, RVS161, ADY2, CTO1, HTL1, MATALPHA2, BUD23, YCR050C, ACL1, RSC6, BUD31, RAD18, RSA4, TRX3, CSM1, YCR087C-A, ABP1, YCR090C, CDC50,
OCA4, YCR099C, ADH7, GYP7, MFG1, PTP1, HO, TIM22, NOP6, NHP2, MRPL11, TRM8, ASF2, ARF1, YDL186W, UGX2, FAP7, SAS10, NOP14, LDB17, RPL35B, RDI1, RPL41B, STF1, RPP1B,
HNT1, YDL114W, ATG20, RRP42, TMA17, KIN28, MSS2, SNU23, RPN6, LUC7, YDL086W, NDE2, RPS16B, RPL13A, RPP1A, MRK1, RPL31A, CBS1, UBC9, SYO1, RPS29B, LHP1, NPC2, PUS9, GPD1,
RPN4, CDC7, NOP1, YDL012C, GRX6, YDL009C, APC11, RPT2, NHP10, YRB1, RCR2, RAD57, YDR010C, RPL4B, PSF1, RPS11A, NSI1, KRS1, NRG1, RPC11, TPI1, CDC34, RPS13, OCA6, PAA1,
SNF11, SHU2, TFB5, RRP8, AFR1, RRP1, UBC13, GRX3, BMH2, MRX14, TMA64, RUB1, MTQ2, CTH1, GIR2, ENT5, RPA14, YDR157W, ACL4, TRM82, HSP42, HMO1, CSN9, ATC1, CAB5,
YDR209C, UPC2, AHA1, YDR222W, PEX5, TRS23, HSP78, SWM1, CCC2, DON1, RRP45, MGP12, MHR1, SUR2, BFR2, PIB1, SWA2, RQC1, MRX8, FCF1, GGA1, EAF1, BCP1, KEI1, RPP2B,
ATO3, IAT4, NCB2, MRP20, RRP17, RPL12B, CAD1, TIF35, PPM1, LRS4, RPS17B, UTP6, TFB3, MFA1, STP1, RMT2, YDR476C, SNM1, CWC21, SLD5, PKH1, IZH1, PUF6, RPL37B, SMT3,
RBA50, FIT1, RMD6, DLD3, SIT1, PRB1, SOM1, HHY1, SDD1, RPL12A, VMA8, TCA17, IES6, GDA1, CYC7, RAD23, HYP2, SNU13, EAF5, GTT3, YEL014C, YEL008W, NOP16, PMI40, NUG1,
TMA20, TIR1, SBH2, GPA2, PRO3, GAL83, SMB1, EDC2, ARB1, HVG1, GLN3, MXR1, SAH1, ERG28, ACA1, SPO73, PIC2, RPL34A, THO1, ICL1, RGI1, VTC1, RPS24A, GET2, PTC2,
IES5, TSC11, SSA4, RTT105, RPL23B, SCS2, NSA2, LCP5, RPS26B, YER135C, YER137C, UBP5, FTR1, LSM5, SPT15, OXA1, GCG1, PAB1, BCK2, CCA1, TOG1, PUG1, YER187W, THI5, AQY3,
LAM5, YPT1, MOB2, RPL22B, EPL1, FRS2, GAT1, AUA1, WWM1, SPB4, DEG1, LOC1, YPI1, CMK1, RPL29, YFR035C, CDC26, DUG1, HXK1, YFR057W, ADH4, RAI1, HAP2, EDC1, KIP3,
NCS6, YIP4, RPS26A, MND1, GTS1, ATG1, ROK1, SPO74, CUP2, RAD54, SUT1, ARI1, PCL10, SCS3, CDC20, NSA1, ARC1, RPL28, YGK1, NBP35, LIF1, YGL088W, AFT1, NPY1, PUS2,
RAD6, PRM8, TIF4632, RPT6, ALG13, RIM8, RNA15, DST1, YGL039W, MIG1, RPL30, CGR1, PGD1, PIB2, JAC1, BIL2, SCL1, ERG26, EFM5, ECT1, STF2, DPC29, THG1, RPS25A, ERV1,
POP6, SCM4, YGR050C, YGR054W, RSC1, PAC10, YGR079W, SLX9, PRP31, RRP46, ASK10, GTF1, NOP7, VMA21, COG2, PPT1, PEX4, PRE9, LSB1, VPS62, BTN2, GTO1, MTR3, NSR1, RTS3,
GTR2, CLC1, RBG2, ATF2, SKI6, PCT1, YCH1, MVB12, TRX2, YGR210C, ZPR1, RTA1, MPC3, SDA1, CPD1, SOL4, RIE1, NOP19, PUP2, HUA1, EFG1, SCW4, PXR1, UPA1, ARN2,
YHL041W, VMR1, GUT1, GOS1, RIM101, SNF6, AIM17, RPS20, PRS3, MRP4, RPL14B, LEU5, TCD1, STP2, DIA4, ARD1, YSC84, YSC83, THR1, VMA16, SLT2, VMA10, BCD1, SRB2, NCP1,
DOG2, DOG1, FSH1, CIC1, CUP1-1, CUP1-2, CPR2, MED6, FYV4, RRP3, RRP4, TRM5, PCL5, NOP10, PPE1, SAM35, IPI1, RTC3, RPF1, GAR1, HXT1, PAL2, GRE3, CDC12, UBA4,
IGO2, WSS1, RPL42B, CHS7, RPC10, IMP3, SPO12, LIN1, REC104, PEX18, MPC2, DBP8, ENO2, OYE2, GPI16, EGD2, AIM46, RPS4B, SKN7, CRG1, POT1, BNR1, AIM20, RPL40A, RPL16A,
SIM1, POG1, PRM5, COX5B, HPM1, MOB1, FMC1, BMT5, YIL086C, SEC28, RPS24B, ARC15, RGI2, VHR1, GPP1, RPL34B, MMF1, GVP36, CST6, CAP2, ULP2, FAF1, DOT5, AIM21, STS1,
YAP5, FLO11, INA22, MND2, YVH1, DAL3, HYR1, YJL213W, PRP21, MBB1, RPS14B, RPL39, RFA3, TOH1, ASG7, QCR8, HAL5, HSP150, CIS3, RPA34, SFH5, ROQ1, YAK1, RPS21B, ALB1,
GZF3, PRM10, LSB6, CHS6, YJL027C, NOP9, COX16, MPP10, SUI2, CAL4, TMA22, ESS1, REC107, PET191, SSC1, TAH11, ANB1, ISY1, RAD7, HIT1, PTK2, YAE1, LIA1, NPA3, MOG1,
EAF6, STE18, GRR1, FIP1, RPL43B, SFC1, JJJ3, YUH1, TDA4, EFM3, TIM8, IPA1, FRE2, YRA2, ADD66, DPH2, CNB1, FAT3, MTR2, RPL17A, COY1, ELF1, RCN1, RPS27A, GPM1,
LTV1, MRP8, RCI50, MYO3, SRP21, GFA1, APE1, UTP11, CWP2, CWP1, DHR2, MUD2, YKL069W, YKL063C, BLI1, MDM35, SFK1, CSE4, AIM26, UGP1, IXR1, MAE1, TCD2, URA6, SKA1,
CDC16, MAK11, MFI2, ATP7, ARC19, MRT4, LAC1, CAP1, SFT1, MET14, PAP1, MEH1, IRS4, VPS51, RPC37, DID2, GAP1, YKR041W, UTH1, YKR045C, RPS21A, UTP30, KTR2, TFA2, YKR070W,
DRE2, SIS2, YKR073C, AIM29, YKR075C, RPF2, HBS1, OMA1, TGL4, SRL3, BAS1, FLO10, MHT1, MMP1, GTT2, HSU1, YLL056C, LDB18, UBI4, FRA1, HSP104, SSA2, YEH1, NSE1, RLP24,
TEN1, PML1, IRC25, RPL15A, NFG1, PDC1, FCF2, OSW2, SPT8, PER33, SPC3, FYV7, BUD20, RPL10, BOS1, SIC1, NYV1, GIS3, HRT3, ICT1, MIM2, APC9, REX3, YLR108C, AHP1,
CCW12, TML25, YPS3, YLR126C, DCN1, PDC5, TIS11, RKM5, SMD3, STM1, RNH203, UPS2, DPH5, CBF5, RFX1, YLR177W, YLR179C, RPL37A, HCR1, NCW2, NMT1, QRI5, ATG38, CPR6, RSA3,
UTP13, UCC1, YLR225C, GPN3, CDD1, NDL1, YLR255C, LCB5, TMA7, RPS28B, DCS1, RSO55, ECI1, YLR287C, GCD7, GSP1, ECM38, UBC12, CWC24, RPL38, TMA10, RPS25B, RPP0, GAS2, RPL26A,
CIS1, YLR363W-A, GRX8, CSR1, NAM2, RPS29A, CCW14, DUS3, BER1, PUN1, VPS36, ATG23, CAR2, LSM3, RPL6B, FPR4, YLR456W, ERO1, ERG13, PGA3, TUB3, GTR1, YML119W, VAN1, TAF8,
DAT1, YML108W, PML39, SEC65, TSL1, GIM5, UFO1, ALO1, CPR3, FPR3, RPL6A, SML1, SRC1, ERG6, MVP1, ADI1, HXT2, PEX9, RSF1, HOF1, YET2, ERB1, FET3, SEN15, AVO2,
MOT3, TVP18, SEC14, NAM7, ADH3, YMR084W, YMR085W, SEG1, SRT1, LAF1, PGM2, SPG4, MED11, RPL15B, PKR1, EPO1, RRB1, ERG29, GAT2, SIP5, YMR141C, RPS16A, TIF34, CVM1, HLJ1,
PAH1, ALD3, ALD2, PAI3, FPY1, CTL1, ADD37, RTP1, HSC82, SGS1, RPL36A, VTI1, MGL2, DML1, CEF1, FSH2, MRPL44, RNH1, TAF9, DFG5, RNT1, ADG3, COA6, GTO3, HOR7,
COX7, TPS3, GPI12, RIT1, HAS1, TDA1, LIP1, ADH2, SCW10, TGL3, DIA1, YMR316C-A, THI12, KRE1, PFS2, KRI1, RPS19B, RFC3, CUS2, POP3, HCH1, ALP1, IST1, PDR17, LTO1,
ATX1, GIS2, RTC4, MRPL17, VPS75, CWC25, SUI1, LAP3, YNL234W, CSL4, PDR16, ELA1, JJJ1, ATG4, MRX7, MER1, YNL208W, RTT106, SLZ1, YNL193W, CHS1, DUG3, MRPL19, RPS3, NOP13,
FMP41, YNL162W-A, RPL42A, ASI2, IGO1, NSG2, GIM3, INN1, LSM7, YNL143C, AAH1, FYV6, NAF1, TOM70, NCS2, DMA2, RPC19, DBP2, CYB5, NOP15, RPS7B, YNL092W, SAL1, TPM1, NIS1,
IMP4, RPL16B, YDJ1, MTQ1, GCD10, NOP2, YNL058C, OCA2, VAC7, SNI445, BOP3, CRZ1, RCM1, SPO1, PYP1, SIS1, LST8, RLP7, DOM34, ATO2, SWM2, ATG3, CSE2, YNR014W, SMM1,
RCF2, ARE2, MPP6, SEC12, CPR8, RSM19, MVD1, TRM112, MSO1, NOG2, ESF2, CSS3, ZPS1, RRP40, CDC33, MED7, HRT1, YGK3, RPL25, TRM13, RPS19A, RPL18A, PAP2, SKM1, MDY2,
ZEO1, INO4, TPT1, TRM10, MHF1, BRX1, SDH5, LDS2, PSK2, NTG2, NOP12, RPS15, RPP2A, OPI10, SIL1, YOL029C, YAP7, MIM1, CMK2, IRC10, YOL014W, RCL1, COQ10, RPB11, RRP6,
YSP3, UTP23, TSR3, SGT2, YOR019W, HSP10, STI1, PEP12, CUE5, IRC23, TOM6, STD1, RSB1, ETT1, TMC1, NOB1, YOR062C, RTS2, BUD21, WHI5, LPX1, VPS21, TMA46, RKI1, RAS1,
RGS2, IAH1, BAG7, PNO1, MRPL23, ATG40, PDR5, PUP1, RPS28A, MED4, SYC1, DCI1, RPS30B, GSP2, MCA1, BFR1, NOC2, RET1, PTP2, RPB10, RCN2, WTM1, DFR1, CLP1, TMA16,
HRK1, YOR268C, FSF1, YTM1, YOR283W, RRP36, RRS1, YOR296W, MUM3, MBF1, BUD7, RAX1, BIL1, RRG7, FAA1, HSH49, SNC2, RPA43, TYE7, PYK2, PUT4, TFB6, SNX3, HAP5, SCP1,
RPS12, MRS6, GDH1, FRE3, FIT2, FIT3, YOR385W, YOR387C, YOR389W, HSP33, PAU21, YPL278C, YPL277C, DIM1, CUB1, APM1, ATG41, RPL36B, YPL247C, CIN2, HSP82, YAR1, SUI3, NSL1, SSO1,
YPL229W, PUS1, NIP7, HRR25, AFT2, CSM4, ETL1, RPL7B, RSA1, RTC6, CBC2, DAP1, MEX67, PET20, AIM44, RRD2, PRP46, ATG5, PPT2, NOP53, FRK1, IDI1, DPC25, SSE1, MGR2,
NOG1, RLM1, YPL088W, ELP3, YPL080C, RPL21B, YPL068C, ALD6, LCL1, LGE1, OAZ1, DIG1, MET12, ULP1, MRPS16, RQC2, AEP3, ULA1, PDH1, HAL1, SUT2, CMR3, YPR014C, DSS4, ATP20,
EAF3, YOP1, GLN1, ERV2, RPL43A, FCY1, YPR064W, SPE3, NOT5, OPY2, YPR078C, TEF1, DIB1, ASA1, RDS3, PRE2, ISR1, YTH1, RPC40, MRD1, RRG8, YLH47, SCD6, RPS23B, SPN1,
RRP15, NOC4, URN1, MAY24, PIN3, CUR1, MRP2, YPR172W, CSA1, PRP4, AOS1, SMX3, DPM1, RPO26, RPC82, QCR2, AQY1, SNR81, SNR83, SNR84, SNR86, SNR87, ECM1, PEX22, CYC3,
CDC19, RBG1, FUN19, SNC1, FRT2, MAK16, ATS1, NTG1, SYN8, DEP1, CYS3, SWC3, SSA1, EFB1, ADE1, KIN3, YAT1, SWH1, YAR066W, YAR068W, ROX3, RPL32, SCS22, MAP2, MRP21,
RPL23A, AAR2, KTI11, YBL071C, PRS4, PTH2, YBL055C, SEC17, RIB1, YBL029C-A, YBL028C, RPL19B, HAP3, LDB7, RER2, GPI18, RCR1, MNN2, OLA1, RKM3, HMT1, PDX3, RPS11B, REG2, RFS1,
MUM2, YBR062C, NRG2, TIP1, ALG14, SLM4, RPG1, UBC4, TEC1, SIP4, DLS1, MRPL8, MTR4, YJL043W, MHP1, LOH1, TAD2, KAR2, HCA4, MAD2, ECM19, COQ21, YCL012C, YDR003W-A, MHF2,
PCC1, SNR19, YDR034C-C, SNR17B, YDR246W-A, SNR17A, SNR190, YGR027W-A, YGR161C-C, RUF5-2, SNR11, YHR022C-A, DPI8, MCO6, LSO1, LLP1, SNR14, YKL068W-A, DPA10, YLR361C-A, YML045W, YSF3, YMR175W-A, CMC4, SNR10,
VMA9, SNR18, SLO1, YOL097W-A, SNR13, YOR343W-A, SPO24, YAR035C-A, SNR128, MNC1, SNR3, SNR30, SNR31, SNR32, SNR33, SNR34, SNR36, SNR37, SNR42, SNR45, SNR46, SNR49, SNR5, SNR57, SNR62,
SNR71, SNR76, SNR77, SNR78, SNR8, SNR9, YGR161W-C, YHR213W-B, YML045W-A, YMR050C, YMR051C, YOR192C-C, YNCK0005C, YNCP0008C, YNCE0026W, RPR1, SCR1, ADF1, SNR85, ICR1, PWR1, RUF20, FMP49, CMI8, YER145C-A,
YER190C-B, YLR146W-A, YPR145C-A, YPR170W-B, RUF5-1, RDN25-1, YHR054C-B, YHR052C-B, YMR008C-A, YLR379W-A

RNA-seq analysis - TF Over-expression vs WT (indirect evidence; Cromie 2017, PMID 28673928). Strain F45. Condition: 4 days of growth on YPD (with 2% glucose plus G418 to maintain plasmid selection) plates at 30 °C. Transcription factor gene overexpression. Genes negatively regulated (1360):
NHP6B, YBR090C, TIM12, RXT2, MMS4, FES1, EXO84, YMC2, SND3, AIM3, CMD1, RAD16, TEF2, MUD1, TPS1, BMT2, MAK5, RPB5, CNS1, YSY6, SSE2, NPL4, SMP1, YPC1, RPL21A,
BEM1, DER1, COS111, LDH1, MET8, SWC5, ABD1, ERT1, YBR242W, ISW1, RRT2, ENP1, SRB6, RCF3, POP4, RGD1, MIC12, YPT10, REI1, SLM6, MRPL37, SDH8, SAF1, CTP1, KRR1,
APA1, GID7, GFD2, RNQ1, HBN1, YCL001W-B, YCP4, RVS161, ADY2, CTO1, HTL1, MATALPHA2, BUD23, YCR050C, ACL1, RSC6, BUD31, RAD18, RSA4, TRX3, CSM1, YCR087C-A, ABP1, YCR090C, CDC50,
OCA4, YCR099C, ADH7, GYP7, MFG1, PTP1, HO, TIM22, NOP6, NHP2, MRPL11, TRM8, ASF2, ARF1, YDL186W, UGX2, FAP7, SAS10, NOP14, LDB17, RPL35B, RDI1, RPL41B, STF1, RPP1B,
HNT1, YDL114W, ATG20, RRP42, TMA17, KIN28, MSS2, SNU23, RPN6, LUC7, YDL086W, NDE2, RPS16B, RPL13A, RPP1A, MRK1, RPL31A, CBS1, UBC9, SYO1, RPS29B, LHP1, NPC2, PUS9, GPD1,
RPN4, CDC7, NOP1, YDL012C, GRX6, YDL009C, APC11, RPT2, NHP10, YRB1, RCR2, RAD57, YDR010C, RPL4B, PSF1, RPS11A, NSI1, KRS1, NRG1, RPC11, TPI1, CDC34, RPS13, OCA6, PAA1,
SNF11, SHU2, TFB5, RRP8, AFR1, RRP1, UBC13, GRX3, BMH2, MRX14, TMA64, RUB1, MTQ2, CTH1, GIR2, ENT5, RPA14, YDR157W, ACL4, TRM82, HSP42, HMO1, CSN9, ATC1, CAB5,
YDR209C, UPC2, AHA1, YDR222W, PEX5, TRS23, HSP78, SWM1, CCC2, DON1, RRP45, MGP12, MHR1, SUR2, BFR2, PIB1, SWA2, RQC1, MRX8, FCF1, GGA1, EAF1, BCP1, KEI1, RPP2B,
ATO3, IAT4, NCB2, MRP20, RRP17, RPL12B, CAD1, TIF35, PPM1, LRS4, RPS17B, UTP6, TFB3, MFA1, STP1, RMT2, YDR476C, SNM1, CWC21, SLD5, PKH1, IZH1, PUF6, RPL37B, SMT3,
RBA50, FIT1, RMD6, DLD3, SIT1, PRB1, SOM1, HHY1, SDD1, RPL12A, VMA8, TCA17, IES6, GDA1, CYC7, RAD23, HYP2, SNU13, EAF5, GTT3, YEL014C, YEL008W, NOP16, PMI40, NUG1,
TMA20, TIR1, SBH2, GPA2, PRO3, GAL83, SMB1, EDC2, ARB1, HVG1, GLN3, MXR1, SAH1, ERG28, ACA1, SPO73, PIC2, RPL34A, THO1, ICL1, RGI1, VTC1, RPS24A, GET2, PTC2,
IES5, TSC11, SSA4, RTT105, RPL23B, SCS2, NSA2, LCP5, RPS26B, YER135C, YER137C, UBP5, FTR1, LSM5, SPT15, OXA1, GCG1, PAB1, BCK2, CCA1, TOG1, PUG1, YER187W, THI5, AQY3,
LAM5, YPT1, MOB2, RPL22B, EPL1, FRS2, GAT1, AUA1, WWM1, SPB4, DEG1, LOC1, YPI1, CMK1, RPL29, YFR035C, CDC26, DUG1, HXK1, YFR057W, ADH4, RAI1, HAP2, EDC1, KIP3,
NCS6, YIP4, RPS26A, MND1, GTS1, ATG1, ROK1, SPO74, CUP2, RAD54, SUT1, ARI1, PCL10, SCS3, CDC20, NSA1, ARC1, RPL28, YGK1, NBP35, LIF1, YGL088W, AFT1, NPY1, PUS2,
RAD6, PRM8, TIF4632, RPT6, ALG13, RIM8, RNA15, DST1, YGL039W, MIG1, RPL30, CGR1, PGD1, PIB2, JAC1, BIL2, SCL1, ERG26, EFM5, ECT1, STF2, DPC29, THG1, RPS25A, ERV1,
POP6, SCM4, YGR050C, YGR054W, RSC1, PAC10, YGR079W, SLX9, PRP31, RRP46, ASK10, GTF1, NOP7, VMA21, COG2, PPT1, PEX4, PRE9, LSB1, VPS62, BTN2, GTO1, MTR3, NSR1, RTS3,
GTR2, CLC1, RBG2, ATF2, SKI6, PCT1, YCH1, MVB12, TRX2, YGR210C, ZPR1, RTA1, MPC3, SDA1, CPD1, SOL4, RIE1, NOP19, PUP2, HUA1, EFG1, SCW4, PXR1, UPA1, ARN2,
YHL041W, VMR1, GUT1, GOS1, RIM101, SNF6, AIM17, RPS20, PRS3, MRP4, RPL14B, LEU5, TCD1, STP2, DIA4, ARD1, YSC84, YSC83, THR1, VMA16, SLT2, VMA10, BCD1, SRB2, NCP1,
DOG2, DOG1, FSH1, CIC1, CUP1-1, CUP1-2, CPR2, MED6, FYV4, RRP3, RRP4, TRM5, PCL5, NOP10, PPE1, SAM35, IPI1, RTC3, RPF1, GAR1, HXT1, PAL2, GRE3, CDC12, UBA4,
IGO2, WSS1, RPL42B, CHS7, RPC10, IMP3, SPO12, LIN1, REC104, PEX18, MPC2, DBP8, ENO2, OYE2, GPI16, EGD2, AIM46, RPS4B, SKN7, CRG1, POT1, BNR1, AIM20, RPL40A, RPL16A,
SIM1, POG1, PRM5, COX5B, HPM1, MOB1, FMC1, BMT5, YIL086C, SEC28, RPS24B, ARC15, RGI2, VHR1, GPP1, RPL34B, MMF1, GVP36, CST6, CAP2, ULP2, FAF1, DOT5, AIM21, STS1,
YAP5, FLO11, INA22, MND2, YVH1, DAL3, HYR1, YJL213W, PRP21, MBB1, RPS14B, RPL39, RFA3, TOH1, ASG7, QCR8, HAL5, HSP150, CIS3, RPA34, SFH5, ROQ1, YAK1, RPS21B, ALB1,
GZF3, PRM10, LSB6, CHS6, YJL027C, NOP9, COX16, MPP10, SUI2, CAL4, TMA22, ESS1, REC107, PET191, SSC1, TAH11, ANB1, ISY1, RAD7, HIT1, PTK2, YAE1, LIA1, NPA3, MOG1,
EAF6, STE18, GRR1, FIP1, RPL43B, SFC1, JJJ3, YUH1, TDA4, EFM3, TIM8, IPA1, FRE2, YRA2, ADD66, DPH2, CNB1, FAT3, MTR2, RPL17A, COY1, ELF1, RCN1, RPS27A, GPM1,
LTV1, MRP8, RCI50, MYO3, SRP21, GFA1, APE1, UTP11, CWP2, CWP1, DHR2, MUD2, YKL069W, YKL063C, BLI1, MDM35, SFK1, CSE4, AIM26, UGP1, IXR1, MAE1, TCD2, URA6, SKA1,
CDC16, MAK11, MFI2, ATP7, ARC19, MRT4, LAC1, CAP1, SFT1, MET14, PAP1, MEH1, IRS4, VPS51, RPC37, DID2, GAP1, YKR041W, UTH1, YKR045C, RPS21A, UTP30, KTR2, TFA2, YKR070W,
DRE2, SIS2, YKR073C, AIM29, YKR075C, RPF2, HBS1, OMA1, TGL4, SRL3, BAS1, FLO10, MHT1, MMP1, GTT2, HSU1, YLL056C, LDB18, UBI4, FRA1, HSP104, SSA2, YEH1, NSE1, RLP24,
TEN1, PML1, IRC25, RPL15A, NFG1, PDC1, FCF2, OSW2, SPT8, PER33, SPC3, FYV7, BUD20, RPL10, BOS1, SIC1, NYV1, GIS3, HRT3, ICT1, MIM2, APC9, REX3, YLR108C, AHP1,
CCW12, TML25, YPS3, YLR126C, DCN1, PDC5, TIS11, RKM5, SMD3, STM1, RNH203, UPS2, DPH5, CBF5, RFX1, YLR177W, YLR179C, RPL37A, HCR1, NCW2, NMT1, QRI5, ATG38, CPR6, RSA3,
UTP13, UCC1, YLR225C, GPN3, CDD1, NDL1, YLR255C, LCB5, TMA7, RPS28B, DCS1, RSO55, ECI1, YLR287C, GCD7, GSP1, ECM38, UBC12, CWC24, RPL38, TMA10, RPS25B, RPP0, GAS2, RPL26A,
CIS1, YLR363W-A, GRX8, CSR1, NAM2, RPS29A, CCW14, DUS3, BER1, PUN1, VPS36, ATG23, CAR2, LSM3, RPL6B, FPR4, YLR456W, ERO1, ERG13, PGA3, TUB3, GTR1, YML119W, VAN1, TAF8,
DAT1, YML108W, PML39, SEC65, TSL1, GIM5, UFO1, ALO1, CPR3, FPR3, RPL6A, SML1, SRC1, ERG6, MVP1, ADI1, HXT2, PEX9, RSF1, HOF1, YET2, ERB1, FET3, SEN15, AVO2,
MOT3, TVP18, SEC14, NAM7, ADH3, YMR084W, YMR085W, SEG1, SRT1, LAF1, PGM2, SPG4, MED11, RPL15B, PKR1, EPO1, RRB1, ERG29, GAT2, SIP5, YMR141C, RPS16A, TIF34, CVM1, HLJ1,
PAH1, ALD3, ALD2, PAI3, FPY1, CTL1, ADD37, RTP1, HSC82, SGS1, RPL36A, VTI1, MGL2, DML1, CEF1, FSH2, MRPL44, RNH1, TAF9, DFG5, RNT1, ADG3, COA6, GTO3, HOR7,
COX7, TPS3, GPI12, RIT1, HAS1, TDA1, LIP1, ADH2, SCW10, TGL3, DIA1, YMR316C-A, THI12, KRE1, PFS2, KRI1, RPS19B, RFC3, CUS2, POP3, HCH1, ALP1, IST1, PDR17, LTO1,
ATX1, GIS2, RTC4, MRPL17, VPS75, CWC25, SUI1, LAP3, YNL234W, CSL4, PDR16, ELA1, JJJ1, ATG4, MRX7, MER1, YNL208W, RTT106, SLZ1, YNL193W, CHS1, DUG3, MRPL19, RPS3, NOP13,
FMP41, YNL162W-A, RPL42A, ASI2, IGO1, NSG2, GIM3, INN1, LSM7, YNL143C, AAH1, FYV6, NAF1, TOM70, NCS2, DMA2, RPC19, DBP2, CYB5, NOP15, RPS7B, YNL092W, SAL1, TPM1, NIS1,
IMP4, RPL16B, YDJ1, MTQ1, GCD10, NOP2, YNL058C, OCA2, VAC7, SNI445, BOP3, CRZ1, RCM1, SPO1, PYP1, SIS1, LST8, RLP7, DOM34, ATO2, SWM2, ATG3, CSE2, YNR014W, SMM1,
RCF2, ARE2, MPP6, SEC12, CPR8, RSM19, MVD1, TRM112, MSO1, NOG2, ESF2, CSS3, ZPS1, RRP40, CDC33, MED7, HRT1, YGK3, RPL25, TRM13, RPS19A, RPL18A, PAP2, SKM1, MDY2,
ZEO1, INO4, TPT1, TRM10, MHF1, BRX1, SDH5, LDS2, PSK2, NTG2, NOP12, RPS15, RPP2A, OPI10, SIL1, YOL029C, YAP7, MIM1, CMK2, IRC10, YOL014W, RCL1, COQ10, RPB11, RRP6,
YSP3, UTP23, TSR3, SGT2, YOR019W, HSP10, STI1, PEP12, CUE5, IRC23, TOM6, STD1, RSB1, ETT1, TMC1, NOB1, YOR062C, RTS2, BUD21, WHI5, LPX1, VPS21, TMA46, RKI1, RAS1,
RGS2, IAH1, BAG7, PNO1, MRPL23, ATG40, PDR5, PUP1, RPS28A, MED4, SYC1, DCI1, RPS30B, GSP2, MCA1, BFR1, NOC2, RET1, PTP2, RPB10, RCN2, WTM1, DFR1, CLP1, TMA16,
HRK1, YOR268C, FSF1, YTM1, YOR283W, RRP36, RRS1, YOR296W, MUM3, MBF1, BUD7, RAX1, BIL1, RRG7, FAA1, HSH49, SNC2, RPA43, TYE7, PYK2, PUT4, TFB6, SNX3, HAP5, SCP1,
RPS12, MRS6, GDH1, FRE3, FIT2, FIT3, YOR385W, YOR387C, YOR389W, HSP33, PAU21, YPL278C, YPL277C, DIM1, CUB1, APM1, ATG41, RPL36B, YPL247C, CIN2, HSP82, YAR1, SUI3, NSL1, SSO1,
YPL229W, PUS1, NIP7, HRR25, AFT2, CSM4, ETL1, RPL7B, RSA1, RTC6, CBC2, DAP1, MEX67, PET20, AIM44, RRD2, PRP46, ATG5, PPT2, NOP53, FRK1, IDI1, DPC25, SSE1, MGR2,
NOG1, RLM1, YPL088W, ELP3, YPL080C, RPL21B, YPL068C, ALD6, LCL1, LGE1, OAZ1, DIG1, MET12, ULP1, MRPS16, RQC2, AEP3, ULA1, PDH1, HAL1, SUT2, CMR3, YPR014C, DSS4, ATP20,
EAF3, YOP1, GLN1, ERV2, RPL43A, FCY1, YPR064W, SPE3, NOT5, OPY2, YPR078C, TEF1, DIB1, ASA1, RDS3, PRE2, ISR1, YTH1, RPC40, MRD1, RRG8, YLH47, SCD6, RPS23B, SPN1,
RRP15, NOC4, URN1, MAY24, PIN3, CUR1, MRP2, YPR172W, CSA1, PRP4, AOS1, SMX3, DPM1, RPO26, RPC82, QCR2, AQY1, SNR81, SNR83, SNR84, SNR86, SNR87, ECM1, PEX22, CYC3,
CDC19, RBG1, FUN19, SNC1, FRT2, MAK16, ATS1, NTG1, SYN8, DEP1, CYS3, SWC3, SSA1, EFB1, ADE1, KIN3, YAT1, SWH1, YAR066W, YAR068W, ROX3, RPL32, SCS22, MAP2, MRP21,
RPL23A, AAR2, KTI11, YBL071C, PRS4, PTH2, YBL055C, SEC17, RIB1, YBL029C-A, YBL028C, RPL19B, HAP3, LDB7, RER2, GPI18, RCR1, MNN2, OLA1, RKM3, HMT1, PDX3, RPS11B, REG2, RFS1,
MUM2, YBR062C, NRG2, TIP1, ALG14, SLM4, RPG1, UBC4, TEC1, SIP4, DLS1, MRPL8, MTR4, YJL043W, MHP1, LOH1, TAD2, KAR2, HCA4, MAD2, ECM19, COQ21, YCL012C, YDR003W-A, MHF2,
PCC1, SNR19, YDR034C-C, SNR17B, YDR246W-A, SNR17A, SNR190, YGR027W-A, YGR161C-C, RUF5-2, SNR11, YHR022C-A, DPI8, MCO6, LSO1, LLP1, SNR14, YKL068W-A, DPA10, YLR361C-A, YML045W, YSF3, YMR175W-A, CMC4, SNR10,
VMA9, SNR18, SLO1, YOL097W-A, SNR13, YOR343W-A, SPO24, YAR035C-A, SNR128, MNC1, SNR3, SNR30, SNR31, SNR32, SNR33, SNR34, SNR36, SNR37, SNR42, SNR45, SNR46, SNR49, SNR5, SNR57, SNR62,
SNR71, SNR76, SNR77, SNR78, SNR8, SNR9, YGR161W-C, YHR213W-B, YML045W-A, YMR050C, YMR051C, YOR192C-C, YNCK0005C, YNCP0008C, YNCE0026W, RPR1, SCR1, ADF1, SNR85, ICR1, PWR1, RUF20, FMP49, CMI8, YER145C-A,
YER190C-B, YLR146W-A, YPR145C-A, YPR170W-B, RUF5-1, RDN25-1, YHR054C-B, YHR052C-B, YMR008C-A, YLR379W-A
